RHEB (Homo sapiens): relations recorded in PhosphoSitePlus

RHEB has its phosphorylation controlled by MAPKAPK5 [PMID 21336308].